MNXR194079: exo beta-1,2-glucooligosaccharide sophorohydrolase (non-reducing end)

Reaction: [(1->2)-beta-D-glucosyl](n) (MNXM1088801) + H2O (WATER) = sophorose (MNXM1108486) + [(1->2)-beta-D-glucosyl](n-2) (MNXM1133094)
Not balanced or not checked.
Compounds:
- [(1->2)-beta-D-glucosyl](n) (MNXM1088801; rheaP:11881)
- H2O (WATER; mnx:WATER), H2O, charge 0, SMILES [H]O[H]
- sophorose (MNXM1108486; chebi:1230), C12H22O11, charge 0, SMILES OC[C@H]1O[C@@H](O[C@H]2C(O)O[C@H](CO)[C@@H](O)[C@@H]2O)[C@H](O)[C@@H](O)[C@@H]1O
- [(1->2)-beta-D-glucosyl](n-2) (MNXM1133094; rheaP:16082)
EC numbers: 3.2.1.214 (exo beta-1,2-glucooligosaccharide sophorohydrolase (non-reducing end))

The same reaction in each source database:
- Rhea 62388: [(1->2)-beta-D-glucosyl](n) + H2O = [(1->2)-beta-D-glucosyl](n-2) + sophorose
